Curated chemical-gene interactions, Comparative Toxicogenomics Database
Organism: Gallus gallus

Interactions in context:
- the compound inhibits the reaction [bisphenol A results in increased expression of CAV1 mRNA] (PMID 29113915)
- the compound inhibits the reaction [Estradiol results in increased expression of CAV1 mRNA] (PMID 29113915)
- the compound inhibits the reaction [Estradiol results in increased expression of ESR1 mRNA] (PMID 29113915)
- the compound inhibits the reaction [bisphenol A results in increased expression of ESR2 mRNA] (PMID 29113915)
- the compound inhibits the reaction [bisphenol A results in increased expression of ESR2 protein] (PMID 29113915)
- the compound inhibits the reaction [Estradiol results in increased expression of ESR2 mRNA] (PMID 29113915)
- the compound inhibits the reaction [Estradiol results in increased expression of ESR2 protein] (PMID 29113915)
- the compound inhibits the reaction [Estradiol results in increased expression of GPER1 mRNA] (PMID 29113915)
- the compound inhibits the reaction [bisphenol A results in increased expression of PIWIL1 mRNA] (PMID 29113915)
- the compound inhibits the reaction [Estradiol results in increased expression of PIWIL1 mRNA] (PMID 29113915)
- the compound inhibits the reaction [bisphenol A results in increased expression of SYCP3 mRNA] (PMID 29113915)
- the compound inhibits the reaction [Estradiol results in increased expression of SYCP3 mRNA] (PMID 29113915)

Effects on cell and tissue processes:
- the compound inhibits the reaction [bisphenol A results in increased positive regulation of meiotic cell cycle process involved in oocyte maturation], in Embryonic Structures, Ovary (PMID 29113915)

Compound: Fulvestrant (MeSH D000077267)
